3-deoxy-D-manno-octulosonate biosynthesis in Francisella tularensis subsp. tularensis (strain SCHU S4 / Schu 4)

Class: Carbohydrate biosynthesis

Sub-pathway: 3-deoxy-D-manno-octulosonate from D-ribulose 5-phosphate
Step 1 of 3: Arabinose 5-phosphate isomerase KdsD, gene kdsD (FTT_0788c), UniProt Q5NGP7, EC 5.3.1.13
  D-arabinose 5-phosphate = D-ribulose 5-phosphate [RHEA:23104] PMID:21236668
  Regulation: Inhibited by hydroxamates, mimicking the putative enediol reaction intermediate. Most potent inhibition, with an IC(50) of 0.7 uM, is obtained with the 4 carbon-based hydroxamate containing acetyl moieties.
  Function: Involved in the biosynthesis of 3-deoxy-D-manno-octulosonate (KDO), a unique 8-carbon sugar component of lipopolysaccharides (LPSs). Catalyzes the reversible aldol-ketol isomerization between D-ribulose 5-phosphate (Ru5P) and D-arabinose 5-phosphate (A5P).
